taar13c (ZFIN:ZDB-GENE-041014-60)
GO-CAM causal activity model. Organism: Danio rerio.

Annotated activities:
- taar13c acts causally upstream of or within response to odorant [PMID 28102357]
- taar13c acts causally upstream of or within detection of chemical stimulus involved in sensory perception of smell [PMID 24218586]
- taar13c acts causally upstream of or within soluble molecule recognition [PMID 27323929]
- taar13c has olfactory receptor activity [PMID 27323929]
- taar13c has polyamine binding [PMID 27323929]
- taar13c has putrescine binding [PMID 27323929]
Other statements:
- taar13c (located in membrane) [PMID 27323929]